# hsa-miR-3139

Organism: Homo sapiens
Source: miRTarBase
Content: experimentally tested microRNA to target interactions; genes are those of the organism named

Weak evidence from HITS-CLIP, PMID 19536157 (3):
CMC4, PIANP, SRD5A1

Weak evidence from HITS-CLIP, PMID 23313552 (2):
CRTC3 ZFP91

Weak evidence from HITS-CLIP, PMID 23824327 (2):
- CRISPLD2 (cysteine rich secretory protein LCCL domain containing 2)
- TEAD3 (TEA domain transcription factor 3)

Weak evidence from HITS-CLIP, PMID 28735896 (3):
- MYH15 (myosin heavy chain 15)
- ZNF14 (zinc finger protein 14)
- NUDCD3 (NudC domain containing 3)

Weak evidence from PAR-CLIP, PMID 20371350 (4):
CCDC6 FOXJ3 MORF4L1 PRSS16

Weak evidence from PAR-CLIP, PMID 21572407 (3):
TMEM167A YIPF6 HNRNPC

Weak evidence from PAR-CLIP, PMID 22012620 (3):
EDA2R MSI2 UMPS

Weak evidence from PAR-CLIP, PMID 22100165 (9):
ARK2C CCND3 CTIF DDTL DRAXIN FAM168A KLF7 KLHL11 PCYOX1

Weak evidence from PAR-CLIP, PMID 23446348 (5):
- ARHGAP42 (Rho GTPase activating protein 42)
- IER3 (immediate early response 3)
- NRF1 (nuclear respiratory factor 1)
- PRDM2 (PR/SET domain 2)
- USP9X (ubiquitin specific peptidase 9 X-linked)

Weak evidence from PAR-CLIP, PMID 23592263 (11):
VPS37B, TSC22D1, IQSEC2, G3BP1, PRECSIT, THRA, PAQR5, SLC7A5, SMYD1, TUBB2A, NKIRAS2

Weak evidence from PAR-CLIP, PMID 24398324 (2):
SEMA4C, TMED4

Weak evidence from PAR-CLIP, PMID 26701625 (15):
AHDC1, ATG9A, CASTOR2, CDKN1A, CHERP, KCNH2, MAP2K3, NFIC, NOS1AP, PLEKHG5, PRRC2B, PTPRJ, R3HDM4, SRF, TUBB4A

Weak evidence from PAR-CLIP, PMID 27292025 (6):
CXCL5, FKBP5, GTF3C4, HMX3, KPNA4, NOP53
